2,3-diketo-L-gulonate reductase (dlgD, b3575, UniProt P37672); also called 2,3-DKG reductase, 3-dehydro-L-gulonate 2-dehydrogenase

Organism: Escherichia coli K-12 MG1655
EC: 1.1.1.130
Location: Cytoplasm (Potential)
General function: Involved in oxidoreductase activity, acting on the CH-OH group of donors, NAD or NADP as acceptor
Specific function: Catalyzes the reduction of 2,3-diketo-L-gulonate in the presence of NADH, to form 3-keto-L-gulonate

Pathways:
Ascorbate and aldarate metabolism (ec00053); Pentose and glucuronate interconversions (ec00040)

Reactions:
2,3-Diketo-L-gulonate + NADH + Hydrogen ion => 3-Dehydro-L-gulonate + NAD
2-Keto-L-gluconate + NADPH + Hydrogen ion + 2-Dehydro-D-gluconate => Gluconic acid + NADP

Metabolites:
2,3-Diketo-L-gulonate; 2-Dehydro-D-gluconate; 3-Dehydro-L-gulonate; 3-Keto-L-gulonic acid; Gluconic acid; Hydrogen ion; NAD; NADH; NADP; NADPH

Gene Ontology:
Function: catalytic activity; oxidoreductase activity
Process: metabolic process; oxidation reduction

References:
PMID 9525947, PMID 9278503, PMID 14718529, PMID 16738553, PMID 8041620, PMID 11741871